Metabolism of propionyl-coA to succinyl-coA
Methylmalonyl-coA epimerase deficiency: A new case, with an acute metabolic presentation and an intronic splicing mutation in the MCEE gene. Paula J. Waters, et al. Mol Genet Metab Rep. 2016 Dec;9:19-24. PMC5037260, Fig. 1

Metabolism of propionyl-coA to succinyl-coA. The solid arrows depict known direct enzymatic conversions. The hatched arrows represent a proposed alternative shunt pathway. Enzyme Commission numbers are as follows: PCC, EC 6.4.1.3; MCE, EC 5.1.99.1; MUT, EC 5.4.99.2.
